Possible Homo sapiens genes, matched automatically to the figure's text: COP1, CARD16, SIPA1, SFTPA1, PAM, LRIT1, SHCBP1, RNY5, CTH, SLC2A1, LYST

Caption: Summary of the molecular and biochemical responses of post-harvest peach fruit irradiated with UV-B and the UVR8 pathway model [3].
Paper: Transcriptomic Analysis on the Peel of UV-B-Exposed Peach Fruit Reveals an Upregulation of Phenolic- and UVR8-Related Pathways. Marco Santin, et al. Plants (Basel). 2023 May;12(9). PMC10180693, F5
Pathway figure: The molecular and biochemical responses of post-harvest peach fruit irradiated with UV-B and the UVR8 pathway model
